hypothetical protein (PA2070)

Organism: Pseudomonas aeruginosa PAO1
Location: Outer Membrane
General function: transport, cell surface receptor signaling pathway
Specific function: receptor activity, transporter activity, signaling receptor activity